Pathway: heme O biosynthesis
Organism: Roseobacter denitrificans (strain ATCC 33942 / OCh 114) (Erythrobacter sp. (strain OCh 114)) (Roseobacter denitrificans)

Class: Porphyrin-containing compound metabolism

Sub-pathway: heme O from protoheme
Step 1 of 1: Protoheme IX farnesyltransferase, gene ctaB (RD1_2136), UniProt Q167W1, EC 2.5.1.141
  heme b + (2E,6E)-farnesyl diphosphate + H2O = Fe(II)-heme o + diphosphate [RHEA:28070]
  Location: Cell inner membrane; Multi-pass membrane protein
  Evidence for the pathway: by sequence model
